MNXR174874: ATP phosphohydrolase (disaccharide-importing)

Reaction: beta-D-Glcp-(1->6)-beta-D-Glcp (MNXM1107960) [side 1] + H(+) (MNXM1) [side 1] + ADP (MNXM40333) [side 1] + phosphate (MNXM9) [side 1] = beta-D-Glcp-(1->6)-beta-D-Glcp (MNXM1107960) [side 2] + ATP (MNXM3) [side 1] + H2O (WATER) [side 1]
Mass and charge balanced. Transport between compartments.
EC numbers: 3.6.3.18 (Transferred entry: 7.5.2.2)

The same reaction in each source database:
- ModelSEED rxn18555 (ATP phosphohydrolase (disaccharide-importing); 3.6.3.18-RXN.ce.metaexp.CPD-3605_CPD-3605; oligosaccharide-transporting ATPase): H2O [inside] + ATP [inside] + Gentiobiose [outside] = ADP [inside] + Phosphate [inside] + H+ [inside] + Gentiobiose [inside]
